H60c (MGI:MGI:3774845)
Organism: Mus musculus
Type: Gene Ontology causal activity model

Annotated activities:
- H60c acts causally upstream of or within natural killer cell mediated cytotoxicity [physical interaction: PMID 18209064]
- H60c has natural killer cell lectin-like receptor binding; input Klrk1 [physical interaction: PMID 18209064]
Other statements:
- H60c (located in plasma membrane) [direct assay: PMID 18209064]